Drug metabolism - cytochrome P450 (KEGG pathway; reactions matched in BKMS-react)

- glucuronosyltransferase (EC 2.4.1.17) [Homo sapiens UGT1A10, UGT1A1, UGT1A3, UGT1A4, UGT1A5, UGT1A6, UGT1A7, UGT1A8, UGT1A9, UGT2A1, UGT2A2, UGT2A3; Mus musculus Ugt1a1, Ugt1a2, Ugt1a6, Ugt1a7, Ugt1a9, Ugt2a1, Ugt2a2, Ugt2a3, Ugt2b17; Arabidopsis thaliana IPUT1]: codeine + UDPglucuronate = codeine-6-glucuronide + UDP
   note: UGT2B7; natural substrates
   ids: KEGG R08261; SABIO-RK 11755; BRENDA BS322215
- glucuronosyltransferase (EC 2.4.1.17) [Homo sapiens UGT1A10, UGT1A1, UGT1A3, UGT1A4, UGT1A5, UGT1A6, UGT1A7, UGT1A8, UGT1A9, UGT2A1, UGT2A2, UGT2A3; Mus musculus Ugt1a1, Ugt1a2, Ugt1a6, Ugt1a7, Ugt1a9, Ugt2a1, Ugt2a2, Ugt2a3, Ugt2b17; Arabidopsis thaliana IPUT1]: UDP-glucuronate + morphine = UDP + morphine-3-beta-D-glucuronide
   note: UGT2B7; natural substrates
   ids: KEGG R08262; SABIO-RK 9918; BRENDA BS375362,BS456008
- glucuronosyltransferase (EC 2.4.1.17) [Homo sapiens UGT1A10, UGT1A1, UGT1A3, UGT1A4, UGT1A5, UGT1A6, UGT1A7, UGT1A8, UGT1A9, UGT2A1, UGT2A2, UGT2A3; Mus musculus Ugt1a1, Ugt1a2, Ugt1a6, Ugt1a7, Ugt1a9, Ugt2a1, Ugt2a2, Ugt2a3, Ugt2b17; Arabidopsis thaliana IPUT1]: UDP-glucuronate + morphine = UDP + morphine-6-beta-D-glucuronide
   note: UGT2B7; natural substrates
   ids: KEGG R08263; SABIO-RK 11754; BRENDA BS378148
- unspecific monooxygenase (EC 1.14.14.1) [Homo sapiens CYP1A1, CYP1A2, CYP1B1, CYP26C1, CYP2A7, CYP2A13, CYP2C8, CYP2C9, CYP2C18, CYP2C19, CYP2D7, CYP2E1; Mus musculus Cyp1a1, Cyp1a2, Cyp1b1, Cyp2c37, Cyp2c38, Cyp2c39, Cyp2c54, Cyp2c55, Cyp26c1, Cyp2a4, Cyp2a5, Cyp2a12; Arabidopsis thaliana CYP86A2, CYP86A4, CYP86A7, CYP86A8; Bacillus subtilis subsp. subtilis str. 168 cypB, cypD]: Morphine + [Oxidized NADPH---hemoprotein reductase] + Formaldehyde + H2O <=> Codeine + [Reduced NADPH---hemoprotein reductase] + Oxygen
   note: CYP2D6:O-demethylation; natural substrates, generic, protein
   ids: KEGG R03697
- unspecific monooxygenase (EC 1.14.14.1) [Homo sapiens CYP1A1, CYP1A2, CYP1B1, CYP26C1, CYP2A7, CYP2A13, CYP2C8, CYP2C9, CYP2C18, CYP2C19, CYP2D7, CYP2E1; Mus musculus Cyp1a1, Cyp1a2, Cyp1b1, Cyp2c37, Cyp2c38, Cyp2c39, Cyp2c54, Cyp2c55, Cyp26c1, Cyp2a4, Cyp2a5, Cyp2a12; Arabidopsis thaliana CYP86A2, CYP86A4, CYP86A7, CYP86A8; Bacillus subtilis subsp. subtilis str. 168 cypB, cypD]: Morphine + [Reduced NADPH---hemoprotein reductase] + Oxygen <=> Normorphine + Formaldehyde + [Oxidized NADPH---hemoprotein reductase] + H2O
   note: P450:N-demethylation; natural substrates, generic, protein
   ids: KEGG R08265
- flavin-containing monooxygenase (EC 1.14.13.8) [Homo sapiens FMO1, FMO3, FMO5; Mus musculus Fmo1, Fmo3, Fmo5]: tamoxifen + NADPH + O2 = tamoxifen N-oxide + NADP+ + H2O
   note: FMO1,FMO3; natural substrates
   ids: KEGG R08266; BRENDA BS386704
-  (EC 1.14.14); unspecific monooxygenase (EC 1.14.14.1) [Homo sapiens CYP1A1, CYP1A2, CYP1B1, CYP26C1, CYP2A7, CYP2A13, CYP2C8, CYP2C9, CYP2C18, CYP2C19, CYP2D7, CYP2E1; Mus musculus Cyp1a1, Cyp1a2, Cyp1b1, Cyp2c37, Cyp2c38, Cyp2c39, Cyp2c54, Cyp2c55, Cyp26c1, Cyp2a4, Cyp2a5, Cyp2a12; Arabidopsis thaliana CYP86A2, CYP86A4, CYP86A7, CYP86A8; Bacillus subtilis subsp. subtilis str. 168 cypB, cypD]: Tamoxifen + NADPH + Oxygen + H+ <=> Hydroxytamoxifen + NADP+ + H2O
   note: CYP2D6, CYP2C9; natural substrates
   ids: KEGG R08267
-  (EC 1.14.14): Tamoxifen <=> N-Desmethyltamoxifen
   note: CYP3A4: N-demethylation   incomplete reaction; natural substrates
   ids: KEGG R08268
-  (EC 1.14.14): Tamoxifen + NADPH + Oxygen + H+ <=> alpha-Hydroxytamoxifen + NADP+ + H2O
   note: CYP3A4; natural substrates
   ids: KEGG R08271
- carboxylesterase (EC 3.1.1.1) [Homo sapiens CES1, CES2, CES3, CES5A, OVCA2; Mus musculus Ces1c, Ces1d, Ces1e, Ces1f, Ces1, Ces3a, Ces3b, Ces5a, Ovca2; Escherichia coli K-12 frsA; Arabidopsis thaliana CXE11, CXE12, CXE13, CXE16, CXE17, CXE18, CXE1, CXE20, CXE2, CXE3, CXE4, CXE5; Bacillus subtilis subsp. subtilis str. 168 est, nap, ybfK]: monoethylglycylxylidine + H2O = 2,6-xylidene + N-ethylglycine
   note: carboxylesterases (ec 3.1.1.1) also have some amidohydrolase activities; natural substrates
   ids: KEGG R08295; BRENDA BS446310
- carboxylesterase (EC 3.1.1.1) [Homo sapiens CES1, CES2, CES3, CES5A, OVCA2; Mus musculus Ces1c, Ces1d, Ces1e, Ces1f, Ces1, Ces3a, Ces3b, Ces5a, Ovca2; Escherichia coli K-12 frsA; Arabidopsis thaliana CXE11, CXE12, CXE13, CXE16, CXE17, CXE18, CXE1, CXE20, CXE2, CXE3, CXE4, CXE5; Bacillus subtilis subsp. subtilis str. 168 est, nap, ybfK]: lidocaine + H2O = 2,6-xylidine + N,N-diethylglycine
   note: carboxylesterases (ec 3.1.1.1) also have some amidohydrolase activities; natural substrates
   ids: KEGG R08300; BRENDA BS447687
-  (EC 1.14.14); unspecific monooxygenase (EC 1.14.14.1) [Homo sapiens CYP1A1, CYP1A2, CYP1B1, CYP26C1, CYP2A7, CYP2A13, CYP2C8, CYP2C9, CYP2C18, CYP2C19, CYP2D7, CYP2E1; Mus musculus Cyp1a1, Cyp1a2, Cyp1b1, Cyp2c37, Cyp2c38, Cyp2c39, Cyp2c54, Cyp2c55, Cyp26c1, Cyp2a4, Cyp2a5, Cyp2a12; Arabidopsis thaliana CYP86A2, CYP86A4, CYP86A7, CYP86A8; Bacillus subtilis subsp. subtilis str. 168 cypB, cypD]: Lidocaine <=> Monoethylglycinexylidide
   note: CYP1A2, CYP3A4   incomplete reaction; natural substrates
   ids: KEGG R08293
-  (EC 1.14.14); unspecific monooxygenase (EC 1.14.14.1) [Homo sapiens CYP1A1, CYP1A2, CYP1B1, CYP26C1, CYP2A7, CYP2A13, CYP2C8, CYP2C9, CYP2C18, CYP2C19, CYP2D7, CYP2E1; Mus musculus Cyp1a1, Cyp1a2, Cyp1b1, Cyp2c37, Cyp2c38, Cyp2c39, Cyp2c54, Cyp2c55, Cyp26c1, Cyp2a4, Cyp2a5, Cyp2a12; Arabidopsis thaliana CYP86A2, CYP86A4, CYP86A7, CYP86A8; Bacillus subtilis subsp. subtilis str. 168 cypB, cypD]: Lidocaine + NADPH + Oxygen + H+ <=> 3-Hydroxylidocaine + NADP+ + H2O
   note: CYP1A2, CYP3A4; natural substrates
   ids: KEGG R08294
-  (EC 1.14.14); unspecific monooxygenase (EC 1.14.14.1) [Homo sapiens CYP1A1, CYP1A2, CYP1B1, CYP26C1, CYP2A7, CYP2A13, CYP2C8, CYP2C9, CYP2C18, CYP2C19, CYP2D7, CYP2E1; Mus musculus Cyp1a1, Cyp1a2, Cyp1b1, Cyp2c37, Cyp2c38, Cyp2c39, Cyp2c54, Cyp2c55, Cyp26c1, Cyp2a4, Cyp2a5, Cyp2a12; Arabidopsis thaliana CYP86A2, CYP86A4, CYP86A7, CYP86A8; Bacillus subtilis subsp. subtilis str. 168 cypB, cypD]: Cyclophosphamide + NADPH + H+ + Oxygen <=> 4-Hydroxycyclophosphamide + NADP+ + H2O
   note: CYP2B6, CYP2C19, CYP3A4, CYP2C9; natural substrates
   ids: KEGG R08275; SABIO-RK 14203
-  (EC 1.14.14): Cyclophosphamide <=> Dechloroethylcyclophosphamide + Chloroacetaldehyde
   note: CYP3A4   incomplete reaction; natural substrates
   ids: KEGG R08276
-  (EC 1.14.14); unspecific monooxygenase (EC 1.14.14.1) [Homo sapiens CYP1A1, CYP1A2, CYP1B1, CYP26C1, CYP2A7, CYP2A13, CYP2C8, CYP2C9, CYP2C18, CYP2C19, CYP2D7, CYP2E1; Mus musculus Cyp1a1, Cyp1a2, Cyp1b1, Cyp2c37, Cyp2c38, Cyp2c39, Cyp2c54, Cyp2c55, Cyp26c1, Cyp2a4, Cyp2a5, Cyp2a12; Arabidopsis thaliana CYP86A2, CYP86A4, CYP86A7, CYP86A8; Bacillus subtilis subsp. subtilis str. 168 cypB, cypD]; quinine 3-monooxygenase (EC 1.14.14.55) [Homo sapiens CYP3A4]: Carbamazepine + NADPH + H+ + Oxygen <=> Carbamazepine-10,11-epoxide + NADP+ + H2O
   note: CYP3A4, CYP2C8; natural substrates
   ids: KEGG R08312; SABIO-RK 7295
-  (EC 1.14.14): Carbamazepine + NADPH + H+ + Oxygen <=> 3-Hydroxycarbamazepine + NADP+ + H2O
   note: CYP3A4, CYP2B6; natural substrates
   ids: KEGG R08313
- no enzyme assigned: Carbamazepine <=> 2-Hydroxycarbamazepine
   note: P450   incomplete reaction; natural substrates
   ids: KEGG R08317
- glutathione transferase (EC 2.5.1.18) [Homo sapiens GSTT2, GSTA1, GSTA2, GSTA3, GSTA4, GSTA5, GSTK1, GSTM1, GSTM2, GSTM3, GSTM4, GSTM5; Mus musculus Gsta1, Gsta2, Gsta3, Gsta4, Gstk1, Gstm1, Gstm2, Gstm3, Gstm4, Gstm5, Gstm6, Gstm7; Saccharomyces cerevisiae S288C GRX1, GRX2, GTT1, GTT2, GTO1, ECM4, GTO3; Escherichia coli K-12 gstA, gstB, yfcF; Arabidopsis thaliana DHAR1, DHAR2, DHAR3, DHAR4, P42769, GSTF2, GSTF3, GSTF4, GSTF5, GSTF6, GSTF7, GSTF8]: Aldophosphamide + Glutathione <=> 4-Glutathionyl cyclophosphamide + H2O
   note: glutathione S-transferase; natural substrates
   ids: KEGG R08280
-  (EC 1.14.14): Ifosfamide + NADPH + H+ + Oxygen <=> 4-Hydroxyifosfamide + NADP+ + H2O
   note: natural substrates
   ids: KEGG R08285
-  (EC 1.14.14); unspecific monooxygenase (EC 1.14.14.1) [Homo sapiens CYP1A1, CYP1A2, CYP1B1, CYP26C1, CYP2A7, CYP2A13, CYP2C8, CYP2C9, CYP2C18, CYP2C19, CYP2D7, CYP2E1; Mus musculus Cyp1a1, Cyp1a2, Cyp1b1, Cyp2c37, Cyp2c38, Cyp2c39, Cyp2c54, Cyp2c55, Cyp26c1, Cyp2a4, Cyp2a5, Cyp2a12; Arabidopsis thaliana CYP86A2, CYP86A4, CYP86A7, CYP86A8; Bacillus subtilis subsp. subtilis str. 168 cypB, cypD]: Ifosfamide <=> Dechloroethylcyclophosphamide + Chloroacetaldehyde
   note: CYP2B6, CYP3A4/5   incomplete reaction; natural substrates
   ids: KEGG R08286
-  (EC 1.14.14); unspecific monooxygenase (EC 1.14.14.1) [Homo sapiens CYP1A1, CYP1A2, CYP1B1, CYP26C1, CYP2A7, CYP2A13, CYP2C8, CYP2C9, CYP2C18, CYP2C19, CYP2D7, CYP2E1; Mus musculus Cyp1a1, Cyp1a2, Cyp1b1, Cyp2c37, Cyp2c38, Cyp2c39, Cyp2c54, Cyp2c55, Cyp26c1, Cyp2a4, Cyp2a5, Cyp2a12; Arabidopsis thaliana CYP86A2, CYP86A4, CYP86A7, CYP86A8; Bacillus subtilis subsp. subtilis str. 168 cypB, cypD]: Ifosfamide <=> 2-Dechloroethylifosfamide + Chloroacetaldehyde
   note: CYP2B6, CYP3A4/5   incomplete reaction; natural substrates
   ids: KEGG R08287
-  (EC 1.14.14): Felbamate + NADPH + H+ + Oxygen <=> p-Hydroxyfelbamate + NADP+ + H2O
   note: CYP3A4, CYP2E1; natural substrates
   ids: KEGG R08303
-  (EC 1.14.14): Felbamate + NADPH + H+ + Oxygen <=> 2-Hydroxyfelbamate + NADP+ + H2O
   note: CYP3A4, CYP2E1; natural substrates
   ids: KEGG R08304
- no enzyme assigned: Felbamate + H2O <=> 2-Phenyl-1,3-propanediol monocarbamate + CO2 + Ammonia
   note: esterase; natural substrates
   ids: KEGG R08305
- no enzyme assigned: Oxcarbazepine <=> 10-Hydroxycarbazepine
   note: unclear reaction   incomplete reaction; natural substrates
   ids: KEGG R08321
-  (EC 1.14.14): Valproic acid <=> 2-n-Propyl-4-pentenoic acid
   note: CYP2C9, CYP2A6, CYP2B6   incomplete reaction; natural substrates
   ids: KEGG R08324
-  (EC 1.14.14): Valproic acid + NADPH + H+ + Oxygen <=> 4-Hydroxyvalproic acid + NADP+ + H2O
   note: CYP2C9, CYP2A6, CTP2B6; natural substrates
   ids: KEGG R08325
-  (EC 1.14.14): Valproic acid + NADPH + H+ + Oxygen <=> 5-Hydroxyvalproic acid + NADP+ + H2O
   note: CYP2C9, CYP2A6, CTP2B6; natural substrates
   ids: KEGG R08326
-  (EC 1.14.14): Valproic acid + NADPH + H+ + Oxygen <=> 3-Hydroxyvalproic acid + NADP+ + H2O
   note: CYP2A6; natural substrates
   ids: KEGG R08327
- no enzyme assigned: Valproic acid <=> 2-n-Propyl-2-pentenoic acid
   note: beta-oxidateion   incomplete reaction; natural substrates
   ids: KEGG R08336
- no enzyme assigned: Valproic acid <=> 2-n-Propyl-3-pentenoic acid
   note: gamma-dehydrogenation   incomplete reaction; natural substrates
   ids: KEGG R08337
-  (EC 1.14.14): Methadone <=> 2-Ethylidene-1,5-dimethyl-3,3-diphenylpyrrolidine
   note: CYP3A4: N-demethylation   multi-step reaction   incomplete reaction; natural substrates, multi-step reaction
   ids: KEGG R08339
-  (EC 1.14.14): Levomethadyl acetate <=> L-alpha-Acetyl-N-normethadol
   note: CYP3A4: N-demethylation   incomplete reaction; natural substrates
   ids: KEGG R08341
-  (EC 1.14.14); unspecific monooxygenase (EC 1.14.14.1) [Homo sapiens CYP1A1, CYP1A2, CYP1B1, CYP26C1, CYP2A7, CYP2A13, CYP2C8, CYP2C9, CYP2C18, CYP2C19, CYP2D7, CYP2E1; Mus musculus Cyp1a1, Cyp1a2, Cyp1b1, Cyp2c37, Cyp2c38, Cyp2c39, Cyp2c54, Cyp2c55, Cyp26c1, Cyp2a4, Cyp2a5, Cyp2a12; Arabidopsis thaliana CYP86A2, CYP86A4, CYP86A7, CYP86A8; Bacillus subtilis subsp. subtilis str. 168 cypB, cypD]: Citalopram <=> Demethylcitalopram
   note: CYP2C19,CYP2D6,CYP3A4: N-demethylation   incomplete reaction; natural substrates
   ids: KEGG R08343
- unspecific monooxygenase (EC 1.14.14.1) [Homo sapiens CYP1A1, CYP1A2, CYP1B1, CYP26C1, CYP2A7, CYP2A13, CYP2C8, CYP2C9, CYP2C18, CYP2C19, CYP2D7, CYP2E1; Mus musculus Cyp1a1, Cyp1a2, Cyp1b1, Cyp2c37, Cyp2c38, Cyp2c39, Cyp2c54, Cyp2c55, Cyp26c1, Cyp2a4, Cyp2a5, Cyp2a12; Arabidopsis thaliana CYP86A2, CYP86A4, CYP86A7, CYP86A8; Bacillus subtilis subsp. subtilis str. 168 cypB, cypD]: Citalopram <=> Citalopram N-oxide
   note: CYP2D6: N-oxidation   incomplete reaction; natural substrates
   ids: KEGG R08344
- monoamine oxidase (EC 1.4.3.4) [Homo sapiens MAOA, MAOB; Mus musculus Maoa, Maob]: Citalopram + Oxygen + H2O <=> Citalopram aldehyde + Dimethylamine + Hydrogen peroxide
   note: monoamine oxidase; natural substrates
   ids: KEGG R08346
-  (EC 1.14.14): Codeine + [Reduced NADPH---hemoprotein reductase] + Oxygen <=> Norcodeine + Formaldehyde + [Oxidized NADPH---hemoprotein reductase] + H2O
   note: CYP3A4:N-demethylation; natural substrates, generic, protein
   ids: KEGG R08264
- unspecific monooxygenase (EC 1.14.14.1) [Homo sapiens CYP1A1, CYP1A2, CYP1B1, CYP26C1, CYP2A7, CYP2A13, CYP2C8, CYP2C9, CYP2C18, CYP2C19, CYP2D7, CYP2E1; Mus musculus Cyp1a1, Cyp1a2, Cyp1b1, Cyp2c37, Cyp2c38, Cyp2c39, Cyp2c54, Cyp2c55, Cyp26c1, Cyp2a4, Cyp2a5, Cyp2a12; Arabidopsis thaliana CYP86A2, CYP86A4, CYP86A7, CYP86A8; Bacillus subtilis subsp. subtilis str. 168 cypB, cypD]: N-Desmethyltamoxifen + NADPH + Oxygen + H+ <=> Endoxifen + NADP+ + H2O
   note: CYP2D6; natural substrates
   ids: KEGG R08270
-  (EC 1.14.14): N-Desmethyltamoxifen + NADPH + H+ + Oxygen <=> alpha-Hydroxy-N-desmethyltamoxifen + H2O + NADP+
   note: CYP3A4; natural substrates
   ids: KEGG R08274
- monoamine oxidase (EC 1.4.3.4) [Homo sapiens MAOA, MAOB; Mus musculus Maoa, Maob]: Demethylcitalopram + Oxygen + H2O <=> Citalopram aldehyde + Methylamine + Hydrogen peroxide
   note: monoamine oxidase; natural substrates
   ids: KEGG R08347
- monoamine oxidase (EC 1.4.3.4) [Homo sapiens MAOA, MAOB; Mus musculus Maoa, Maob]: Didemethylcitalopram + H2O + Oxygen <=> Citalopram aldehyde + Ammonia + Hydrogen peroxide
   note: natural substrates
   ids: KEGG R08348
- aldehyde oxidase (EC 1.2.3.1) [Homo sapiens AOX1; Mus musculus Aox1, Aox2, Aox3, Aox4; Arabidopsis thaliana AAO4, GLOX1]: Citalopram aldehyde + H2O + Oxygen <=> Citalopram propionic acid + Hydrogen peroxide
   note: natural substrates
   ids: KEGG R08349
-  (EC 1.14.14): Hydroxytamoxifen <=> Endoxifen
   note: CYP3A4: N-demethylation   incomplete reaction; natural substrates
   ids: KEGG R08269
-  (EC 1.14.14): N-Desmethyltamoxifen <=> N,N-Didesmethyltamoxifen
   note: CYP3A4   incomplete reaction; natural substrates
   ids: KEGG R08272
- no enzyme assigned: Monoethylglycinexylidide <=> Glycinexylidide
   note: unclear reaction   incomplete reaction; natural substrates
   ids: KEGG R08296
- no enzyme assigned: Monoethylglycinexylidide <=> 3-Hydroxymonoethylglycinexylidide
   note: unclear reaction   incomplete reaction; natural substrates
   ids: KEGG R08298
- no enzyme assigned: 3-Hydroxylidocaine <=> 3-Hydroxymonoethylglycinexylidide
   note: unclear reaction   incomplete reaction; natural substrates
   ids: KEGG R08297
-  (EC 1.14.14): 4-Hydroxycyclophosphamide <=> 4-Ketocyclophosphamide
   note: CYP3A4   incomplete reaction; natural substrates
   ids: KEGG R08277
- no enzyme assigned: 4-Hydroxycyclophosphamide <=> Aldophosphamide
   note: tautomeric equilibrium; natural substrates
   ids: KEGG R08278
-  (EC 3.3.2): Carbamazepine-10,11-epoxide + H2O <=> Dihydroxycarbazepine
   note: epoxide hydratase; natural substrates
   ids: KEGG R08314
- no enzyme assigned: 3-Hydroxycarbamazepine <=> 2,3-Dihydroxycarbamazepine
   note: unclear reaction   incomplete reaction; natural substrates
   ids: KEGG R08315
-  (EC 1.14.14): 2-Hydroxycarbamazepine <=> 2-Hydroxyiminostilbene
   note: CYP3A4   incomplete reaction; natural substrates
   ids: KEGG R08318
- no enzyme assigned: 2-Hydroxycarbamazepine <=> 2,3-Dihydroxycarbamazepine
   note: unclear reaction   incomplete reaction; natural substrates
   ids: KEGG R08320
- no enzyme assigned: 4-Hydroxyifosfamide <=> Aldoifosfamide
   note: tautomeric equilibrium; natural substrates
   ids: KEGG R08288
- no enzyme assigned: 4-Hydroxyifosfamide <=> 4-Ketoifosfamide
   note: unclear reaction   incomplete reaction; natural substrates
   ids: KEGG R08291
- alcohol dehydrogenase (EC 1.1.1.1) [Homo sapiens ADH1A, ADH1B, ADH1C, ADH6, ADH7, ADH5; Mus musculus Adh1, Adh7, Adh5; Saccharomyces cerevisiae S288C ADH1, ADH2, ADH3, ADH4, ADH5, SFA1; Escherichia coli K-12 yiaY, adhE, adhP, eutG, frmA; Arabidopsis thaliana ADH1, At1g22430, At1g22440, At1g32780, At1g64710, At4g22110, At5g24760, At5g42250, ADH2]: 2-Phenyl-1,3-propanediol monocarbamate + NAD+ <=> 3-Carbamoyl-2-phenylpropionaldehyde + NADH + H+
   note: natural substrates
   ids: KEGG R08306
- no enzyme assigned: 10-Hydroxycarbazepine <=> Dihydroxycarbazepine
   note: unclear reaction   incomplete reaction; natural substrates
   ids: KEGG R08322
- no enzyme assigned: 2-n-Propyl-4-pentenoic acid <=> 2-Propyl-2,4-pentadienoic acid
   note: beta-oxidation   incomplete reaction; natural substrates
   ids: KEGG R08329
- no enzyme assigned: 4-Hydroxyvalproic acid <=> 2-n-Propyl-4-oxopentanoic acid
   note: oxidation   incomplete reaction; natural substrates
   ids: KEGG R08330
- no enzyme assigned: 5-Hydroxyvalproic acid <=> 2-Propylglutaric acid
   note: unclear reaction   incomplete reaction; natural substrates
   ids: KEGG R08334
- no enzyme assigned: 3-Hydroxyvalproic acid <=> 3-Oxovalproic acid
   note: unclear reaction   incomplete reaction; natural substrates
   ids: KEGG R08335
- no enzyme assigned: 2-n-Propyl-2-pentenoic acid <=> 3-Hydroxyvalproic acid
   note: unclear reaction   incomplete reaction; natural substrates
   ids: KEGG R08338
-  (EC 1.14.14): 2-Ethylidene-1,5-dimethyl-3,3-diphenylpyrrolidine <=> 2-Ethyl-5-methyl-3,3-diphenyl-1-pyrroline
   note: CYP3A4: N-demethylation   multi-step reaction   incomplete reaction; natural substrates, multi-step reaction
   ids: KEGG R08340
-  (EC 1.14.14): L-alpha-Acetyl-N-normethadol <=> L-alpha-Acetyl-N,N-dinormethadol
   note: CYP3A4: N-demethylation   incomplete reaction; natural substrates
   ids: KEGG R08342
- unspecific monooxygenase (EC 1.14.14.1) [Homo sapiens CYP1A1, CYP1A2, CYP1B1, CYP26C1, CYP2A7, CYP2A13, CYP2C8, CYP2C9, CYP2C18, CYP2C19, CYP2D7, CYP2E1; Mus musculus Cyp1a1, Cyp1a2, Cyp1b1, Cyp2c37, Cyp2c38, Cyp2c39, Cyp2c54, Cyp2c55, Cyp26c1, Cyp2a4, Cyp2a5, Cyp2a12; Arabidopsis thaliana CYP86A2, CYP86A4, CYP86A7, CYP86A8; Bacillus subtilis subsp. subtilis str. 168 cypB, cypD]: Demethylcitalopram <=> Didemethylcitalopram
   note: CYP2D6: N-demethylation   incomplete reaction; natural substrates
   ids: KEGG R08345
- no enzyme assigned: Glycinexylidide <=> 2,6-Dimethylaniline
   note: unclear reaction   incomplete reaction; natural substrates
   ids: KEGG R08299
-  (EC SPONTANEOUS): Aldophosphamide <=> Phosphoramide mustard + Acrolein
   note: spontaneous; natural substrates
   ids: KEGG R08279
- alcohol dehydrogenase (EC 1.1.1.1) [Homo sapiens ADH1A, ADH1B, ADH1C, ADH6, ADH7, ADH5; Mus musculus Adh1, Adh7, Adh5; Saccharomyces cerevisiae S288C ADH1, ADH2, ADH3, ADH4, ADH5, SFA1; Escherichia coli K-12 yiaY, adhE, adhP, eutG, frmA; Arabidopsis thaliana ADH1, At1g22430, At1g22440, At1g32780, At1g64710, At4g22110, At5g24760, At5g42250, ADH2]: Aldophosphamide + NADH + H+ <=> Alcophosphamide + NAD+
   note: natural substrates
   ids: KEGG R08281
- aldehyde dehydrogenase [NAD(P)+] (EC 1.2.1.5) [Homo sapiens ALDH3A1, ALDH3B1; Mus musculus Aldh3a1, Aldh3b1; Saccharomyces cerevisiae S288C ALD4]: Aldophosphamide + NAD+ + H2O <=> Carboxyphosphamide + NADH + H+
   note: NADP+ (see R08283); natural substrates
   ids: KEGG R08282
- aldehyde dehydrogenase [NAD(P)+] (EC 1.2.1.5) [Homo sapiens ALDH3A1, ALDH3B1; Mus musculus Aldh3a1, Aldh3b1; Saccharomyces cerevisiae S288C ALD4]: Aldophosphamide + NADP+ + H2O <=> Carboxyphosphamide + NADPH + H+
   note: NAD+ (see R08282); natural substrates
   ids: KEGG R08283
- no enzyme assigned: 2,3-Dihydroxycarbamazepine <=> Carbamazepine-o-quinone
   note: unclear reaction   incomplete reaction; natural substrates
   ids: KEGG R08316
- no enzyme assigned: 2-Hydroxyiminostilbene <=> 2H-Dibenz[b,f]azepin-2-one
   note: unclear reaction   incomplete reaction; natural substrates
   ids: KEGG R08319
-  (EC SPONTANEOUS): Aldoifosfamide <=> Isophosphoramide mustard + Acrolein
   note: spontaneous; natural substrates
   ids: KEGG R08289
- no enzyme assigned: Aldoifosfamide <=> Alcoifosfamide
   note: unclear reaction   incomplete reaction   possibly similar to R08281; natural substrates
   ids: KEGG R08290
- no enzyme assigned: Aldoifosfamide <=> Carboxyifosfamide
   note: unclear reaction   possibly similar to R08282 or R08283; natural substrates
   ids: KEGG R08292
- aldehyde dehydrogenase [NAD(P)+] (EC 1.2.1.5) [Homo sapiens ALDH3A1, ALDH3B1; Mus musculus Aldh3a1, Aldh3b1; Saccharomyces cerevisiae S288C ALD4]: 3-Carbamoyl-2-phenylpropionaldehyde + NAD+ + H2O <=> 3-Carbamoyl-2-phenylpropionic acid + NADH + H+
   note: natural substrates
   ids: KEGG R08307
- no enzyme assigned: 3-Carbamoyl-2-phenylpropionaldehyde <=> 4-Hydroxy-5-phenyltetrahydro-1,3-oxazin-2-one
   note: equilibrium; natural substrates
   ids: KEGG R08309
- no enzyme assigned: 2-n-Propyl-4-oxopentanoic acid <=> 2-Propylsuccinic acid
   note: unclear reaction   incomplete reaction; natural substrates
   ids: KEGG R08333
- no enzyme assigned: 2,6-Dimethylaniline <=> 4-Hydroxy-2,6-dimethylaniline
   note: unclear reaction   incomplete reaction; natural substrates
   ids: KEGG R08301
- no enzyme assigned: 2,6-Dimethylaniline <=> 2-Amino-3-methylbenzoate
   note: unclear reaction   incomplete reaction; natural substrates
   ids: KEGG R08302
- no enzyme assigned: Carboxyphosphamide <=> Nornitrogen mustard
   note: unclear reaction   incomplete reaction; natural substrates
   ids: KEGG R08284
- alcohol dehydrogenase (EC 1.1.1.1) [Homo sapiens ADH1A, ADH1B, ADH1C, ADH6, ADH7, ADH5; Mus musculus Adh1, Adh7, Adh5; Saccharomyces cerevisiae S288C ADH1, ADH2, ADH3, ADH4, ADH5, SFA1; Escherichia coli K-12 yiaY, adhE, adhP, eutG, frmA; Arabidopsis thaliana ADH1, At1g22430, At1g22440, At1g32780, At1g64710, At4g22110, At5g24760, At5g42250, ADH2]: 4-Hydroxy-5-phenyltetrahydro-1,3-oxazin-2-one + NAD+ <=> 5-Phenyl-1,3-oxazinane-2,4-dione + NADH + H+
   note: natural substrates
   ids: KEGG R08310
-  (EC SPONTANEOUS): 5-Phenyl-1,3-oxazinane-2,4-dione + H2O <=> 3-Carbamoyl-2-phenylpropionic acid
   note: unclear reaction (hydrolyzing, non-enzymatic or enzymatic); natural substrates
   ids: KEGG R08311
Gene names in square brackets are Swiss-Prot proteins with that EC number.